Organism: Homo sapiens

Regulation collected from pathway and interaction resources:
AR (Androgen receptor) regulates transcription of [this gene product] [HTRIdb; PMID 20610535]
GLI1 (Transcription activator GLI1) induces transcription of [this gene product] [TFactS; PMID 19095649]
Transcription factors without a cited paper, each regulates transcription of [this gene product]: E2F1 [HOCOMOCO, PAZAR, RegNetwork, TRED, DoRothEA confidence A]
hsa-miR-429 targets the mRNA of [this gene product] [miRTarBase; PMID 24866238]
Binding partners, no direction known: FRMD6 [HINT, HPRD, IntAct, SPIKE; PMID 33961781, 16189514, 17145710]; PPP1R13B [HINT, HuRI, IntAct; PMID 24366813, 33961781, 32296183]; PSMD4 [HPRD, SPIKE; PMID 16189514, 17145710]; TP53BP2 [HINT, HuRI, SPIKE; PMID 24366813, 26496610, 33961781, 16713569]; YWHAG [DOMINO, HINT, HPRD, IntAct, SPIKE; PMID 15324660, 17353931, 33961781, 36931259, 17145710]; ZBTB2 [HINT, HuRI, IntAct; PMID 33961781, 32296183]

Intercellular roles and location: extracellular, intracellular, plasma membrane transmembrane, receptor

Target: RASSF8
Identifier: Q8NHQ8
Protein name: Ras association domain-containing protein 8